D-Galactose 6-phosphate
KEGG compound C01113
Also called: 6-Phospho-D-galactose

Properties:
- Formula: C6H13O9P
- Exact mass: 260.0297
- Mol weight: 260.14

Reactions:
- D-Galactose 6-phosphate <=> D-Tagatose 6-phosphate (R03240, EC 5.3.1.26)
- 6-Phospho-beta-D-galactoside + H2O <=> Alcohol + D-Galactose 6-phosphate (R03255, EC 3.2.1.85)
- Lactose 6'-phosphate + H2O <=> beta-D-Glucose + D-Galactose 6-phosphate (R03256, EC 3.2.1.85)
- Lactose 6'-phosphate + H2O <=> beta-D-Glucose + D-Galactose 6-phosphate (R06110, EC 3.2.1.85)
- Protein N(pi)-phospho-L-histidine + D-Galactose <=> Protein histidine + D-Galactose 6-phosphate (R11171, EC 2.7.1.204)

Pathways:
- Galactose metabolism (map00052)
- Metabolic pathways (map01100)
- Phosphotransferase system (PTS) (map02060)

Cross-references:
- PubChem: 4345
- ChEBI: 17733 4141
- PDB-CCD: BGP[PDBj]
- J-GLOBAL: J2.731.379E
